1-(4-carbamoylpyridinium)-4-(4-hydroxyiminomethylpyridinium)but-2-ene
Rattus norvegicus, Comparative Toxicogenomics Database, MeSH C524716

Interactions in context:
- 1-(4-carbamoylpyridinium)-4-(4-hydroxyiminomethylpyridinium)but-2-ene inhibits the reaction [cyclohexyl methylphosphonofluoridate results in decreased activity of ACHE protein] (PMID 19778210)
- 1-(4-carbamoylpyridinium)-4-(4-hydroxyiminomethylpyridinium)but-2-ene inhibits the reaction [tabun results in decreased activity of ACHE protein] (PMID 19746406)
- 1-(4-carbamoylpyridinium)-4-(4-hydroxyiminomethylpyridinium)but-2-ene inhibits the reaction [VX-agent results in decreased activity of ACHE protein] (PMID 22013137)
- [asoxime chloride co-treated with 1-(4-carbamoylpyridinium)-4-(4-hydroxyiminomethylpyridinium)but-2-ene] inhibits the reaction [VX-agent results in decreased activity of ACHE protein] (PMID 22013137)
- 1-(4-carbamoylpyridinium)-4-(4-hydroxyiminomethylpyridinium)but-2-ene inhibits the reaction [Dichlorvos results in decreased activity of PON1 protein] (PMID 29098328)

Effects on cell and tissue processes:
- 1-(4-carbamoylpyridinium)-4-(4-hydroxyiminomethylpyridinium)but-2-ene inhibits the reaction [Dichlorvos results in increased lipid catabolic process], in Brain (PMID 29098328)
- 1-(4-carbamoylpyridinium)-4-(4-hydroxyiminomethylpyridinium)but-2-ene inhibits the reaction [Dichlorvos results in increased superoxide anion generation], in Plasma (PMID 29098328)
- 1-(4-carbamoylpyridinium)-4-(4-hydroxyiminomethylpyridinium)but-2-ene inhibits the reaction [Dichlorvos results in increased superoxide anion generation], in Brain (PMID 29098328)
- 1-(4-carbamoylpyridinium)-4-(4-hydroxyiminomethylpyridinium)but-2-ene inhibits the reaction [Dichlorvos results in decreased superoxide dismutase activity], in Plasma (PMID 29098328)
